Organism: Homo sapiens
Source: PhosphoSitePlus regulatory sites

Modified sites with a known effect (1):
- S65 phosphorylation: SFFARYGsVKEVKII | domain RRM_1 | function: molecular association, regulation | process: translation, inhibited | protein binding: PABP 1 (disrupted) | note: negative regulator of male meiosis | PMID 27280388

Protein: DAZL (deleted in azoospermia like)
Protein type: Translation
UniProt: Q92904
